# Mianserin H1-Antihistamine Blood Vessel Constriction Action Pathway (SMP0175043, PW176730)

Organism: Homo sapiens
Category: Metabolite Pathway / Drug Action

## Description
Mianserin is an H1-antihistamine. H1-antihistamines interfere with the agonist action of histamine at the H1 receptor and are administered to attenuate inflammatory process in order to treat conditions such as allergic rhinitis, allergic conjunctivitis, and urticaria. H1-antihistamines act on H1 receptors in T-cells to inhibit the immune response, in blood vessels to constrict dilated blood vessels, and in smooth muscles of lungs and intestines to relax those muscles. Allergies causes blood vessel dilation which causes swelling (edema) and fluid leakage. Mianserin inhibits the H1 histamine receptor on blood vessel endothelial cells. This normally activates the Gq signalling cascade which activates phospholipase C which catalyzes the production of Inositol 1,4,5-trisphosphate (IP3) and Diacylglycerol (DAG). Because of the inhibition, IP3 doesn't activate the release of calcium from the sarcoplasmic reticulum, and DAG doesn't activate the release of calcium into the cytosol of the endothelial cell. This causes a low concentration of calcium in the cytosol, and it, therefore, cannot bind to calmodulin. Calcium bound calmodulin is required for the activation of the calmodulin-binding domain of nitric oxide synthase. The inhibition of nitric oxide synthesis prevents the activation of myosin light chain phosphatase. This causes an accumulation of myosin light chain-phosphate which causes the muscle to contract and the blood vessel to constrict, decreasing the swelling and fluid leakage from the blood vessels caused by allergens.

## Proteins
Protein kinase C alpha type (PRKCA, P17252); Histamine H1 receptor (HRH1, P35367); Nitric oxide synthase, endothelial (NOS3, P29474); Voltage-dependent P/Q-type calcium channel subunit alpha-1A (CACNA1A, O00555); Voltage-dependent L-type calcium channel subunit beta-1 (CACNB1, Q02641); Voltage-dependent calcium channel subunit alpha-2/delta-2 (CACNA2D2, Q9NY47); Inositol 1,4,5-trisphosphate receptor type 1 (ITPR1, Q14643); Myosin light chain 3 (MYL3, P08590); Calmodulin-1 (CALM1, P0DP23); Myosin light chain kinase, smooth muscle (MYLK, Q15746); Phospholipase; Calmodulin

## Genes in the diagram
GNAQ, PLCB1, PPP1CB

## Compounds and other labels in the diagram
Activation; Calcium; Citrulline; diacylglycerol; FAD; Flavin Mononucleotide; Histamine; Hydrogen Ion; Inhibition; Inositol 1,4,5-trisphosphate; L-Arginine; Magnesium; Manganese; Mianserin; NADP; NADPH; Nitric oxide; Oxygen; Phosphatidylinositol 4,5-bisphosphate; Protein; Tetrahydrobiopterin; Water

## References
PMID 22035879, PMID 7913608, PMID 2174351, PMID 26499181, PMID 2890562, PMID 6701456, PMID 6387510, PMID 1678430, PMID 4074605, PMID 6449094, PMID 29126136, PMID 6385987, PMID 7925473, PMID 12508121, PMID 3417683, PMID 3357795, PMID 2789520